One subsystem of OptFlux repository model iMG746, a genome-scale metabolic model of an organism that the file does not name: 9 reactions and 12 genes.

- Fumarate + H2O <=> L-Malate in the cytoplasm. fumarase (EC 4.2.1.2), encoded by Mbar_A0425 or (Mbar_A2417 and Mbar_A2418).
- L-Malate + Nicotinamide-adenine-dinucleotide <=> H + Nicotinamide-adenine-dinucleotide--reduced + Oxaloacetate in the cytoplasm. malate dehydrogenase (EC 1.1.1.299, 1.1.1.37), encoded by Mbar_A1748.
- Acetyl-CoA + H2O + Oxaloacetate => Citrate + Coenzyme-A + H in the cytoplasm. citrate synthase (EC 2.3.3.1, 2.3.3.16, 2.3.3.3), encoded by Mbar_A0715.
- Citrate <=> H2O + cis-Aconitate in the cytoplasm. citrate hydro-lyase (cis-aconitate-forming) (EC 4.2.1.3), encoded by Mbar_A0714 or (Mbar_A0244 and Mbar_A1961).
- Isocitrate <=> H2O + cis-Aconitate in the cytoplasm. isocitrate hydro-lyase (cis-aconitate-forming) (EC 4.2.1.3), encoded by Mbar_A0714 or (Mbar_A0244 and Mbar_A1961).
- 2-Oxoglutarate + Coenzyme-A + 2 ferredoxin-oxidized-24Fe-4S <=> CO2 + 2 ferredoxin-reduced-24Fe-4S + H + Succinyl-CoA in the cytoplasm. 2 oxoglutarate synthase reversible, encoded by Mbar_A2214 and Mbar_A2215.
- Isocitrate + Nicotinamide-adenine-dinucleotide-phosphate <=> H + Nicotinamide-adenine-dinucleotide-phosphate--reduced + Oxalosuccinate in the cytoplasm. Isocitrate:NADP+ oxidoreductase (decarboxylating), encoded by Mbar_A0623.
- H + Oxalosuccinate => 2-Oxoglutarate + CO2 in the cytoplasm. Oxalosuccinate carboxy-lyase (2-oxoglutarate-forming), encoded by Mbar_A0623.
- CO2 + H2O + Phosphoenolpyruvate => H + Oxaloacetate + Phosphate in the cytoplasm. PEP carboxylase (EC 4.1.1.31), encoded by Mbar_A2632.

Subsystem: Citric Acid Cycle